# GTF2H4 mutation
KEGG variant 2968v1, Homo sapiens
Type: Loss of function
Gene: GTF2H4  general transcription factor IIH subunit 4

## Variations
* mutations; OmimVar: 601760

## Networks
* Nucleotide excision repair (nt06502)

## Diseases
* Xeroderma pigmentosum (H01428)

## References
* Fassihi H et al. XP-J, a ninth xeroderma pigmentosum complementation group, results from mutations in GTF2H4, encoding TFIIH-p52 subunit. J Clin Invest 135:195731 (2025) PMID:40924475
